MNXR193656: reaction in the MetaNetX namespace

Reaction: GDP + alpha-D-Man-(1->4)-beta-D-Gal-(1->3)-alpha-D-GlcNAc-PP-Und + H(+) = GDP-alpha-D-mannose + beta-D-Gal-(1->3)-alpha-D-GlcNAc-di-trans,octa-cis-undecaprenyl diphosphate
Mass and charge balanced.
EC numbers: 2.4.1

The same reaction in each source database:
- MetaCyc RXN-22096: GDP-alpha-D-mannose + beta-D-Gal-(1->3)-alpha-D-GlcNAc-PP-Und => alpha-D-Man-(1->4)-beta-D-Gal-(1->3)-alpha-D-GlcNAc-PP-Und + GDP + H+
